Drug: Streptomycin (INN)
KEGG drug D08531

Properties:
- Formula: C21H39N7O12
- Exact mass: 581.2657
- Mol weight: 581.57
- Source: Streptomyces griseus

Efficacy:
- Antibacterial (tuberculostatic), Protein biosynthesis inhibitor

Targets:
- 30S ribosomal subunit

Pathways of the targets:
- Ribosome (ko03010)

Interactions:
- Biosynthesis
- map00521  Streptomycin biosynthesis

Class:
- Antibacterial
- DG01447  Aminoglycoside antibiotic
- DG01966  Antitubercular

Classification:
- Anatomical Therapeutic Chemical (ATC) classification > A ALIMENTARY TRACT AND METABOLISM > A07 ANTIDIARRHEALS, INTESTINAL ANTIINFLAMMATORY/ANTIINFECTIVE AGENTS > A07A INTESTINAL ANTIINFECTIVES > A07AA Antibiotics > A07AA04 Streptomycin
- Anatomical Therapeutic Chemical (ATC) classification > J ANTIINFECTIVES FOR SYSTEMIC USE > J01 ANTIBACTERIALS FOR SYSTEMIC USE > J01G AMINOGLYCOSIDE ANTIBACTERIALS > J01GA Streptomycins > J01GA01 Streptomycin
- Drug groups > Antibacterial > DG01447  Aminoglycoside antibiotic > DG00082  Streptomycin
- Drug groups > Antibacterial > DG01966  Antitubercular > DG00082  Streptomycin
- Antimicrobials > Antibacterials > Protein biosynthesis inhibitor > Aminoglycoside

Comment:
- Same as: C00413
- ATC code: A07AA04 J01GA01
- Chemical structure group: DG00082
- Product (DG00082): D01350<JP/US>

Cross-references:
- CAS: 57-92-1
- PubChem: 96025216
- PDB-CCD: SRY[PDBj]
- LigandBox: D08531
- NIKKAJI: J4.500D
